3-Aminopropane-1,2-diol
KEGG compound C06057
Also called: (R)-3-Amino-1,2-propanediol

Properties:
Formula: C3H9NO2
Exact mass: 91.0633
Mol weight: 91.11

Reactions:
4-Hydroxy-L-threonine <=> 3-Aminopropane-1,2-diol + CO2 (R05087, EC 4.1.1.-)

Cross-references:
CAS: 66211-46-9
PubChem: 8327
ChEBI: 1456
J-GLOBAL: J1.661F
